Organism: Homo sapiens
Source: CollecTRI2
Regulator class: transcription cofactor
Content: signed links from curated resources and from text mining of abstracts (ExTRI2); counts in brackets are statements of an increase or a decrease

Activated targets (133):
- A1CF (APOBEC1 complementation factor): ExTRI2; PMID 32754587
- ACTA1 (actin alpha 1, skeletal muscle): ExTRI2 (3 up, 0 down); PMID 35197539, 31907984
- ADGRE1 (adhesion G protein-coupled receptor E1): ExTRI2; PMID 24031027
- AICDA (activation induced cytidine deaminase): ExTRI2; PMID 30206757
- AKT1 (AKT serine/threonine kinase 1): ExTRI2 (5 up, 3 down); PMID 35794161, 35850051, 36819490, 32277292, 30714229, 37649487, 37338089, 31850228 and 1 more
- ALDH1A1 (aldehyde dehydrogenase 1 family member A1): ExTRI2; PMID 35090328, 36396111
- ALDOA (aldolase, fructose-bisphosphate A): ExTRI2; PMID 32020232
- ARHGDIB (Rho GDP dissociation inhibitor beta): ExTRI2; PMID 36138021
- ARL4D (ARF like GTPase 4D): ExTRI2 (3 up, 0 down); PMID 30382149
- ARTN (artemin): ExTRI2; PMID 33627484
- ATM (ATM serine/threonine kinase): ExTRI2; PMID 35693073
- B3GAT1 (beta-1,3-glucuronyltransferase 1): ExTRI2; PMID 36627334
- BAG1 (BAG cochaperone 1): ExTRI2 (6 up, 0 down); PMID 28892778, 35373505
- BAK1 (BCL2 antagonist/killer 1): ExTRI2; PMID 35850051
- BAX (BCL2 associated X, apoptosis regulator): ExTRI2 (3 up, 0 down); PMID 35850051, 33841635, 37678027
- BCL2L1 (BCL2 like 1): ExTRI2 (2 up, 1 down); PMID 22025548, 36819490, 30675316
- BCL2L11 (BCL2 like 11): ExTRI2 (7 up, 0 down); PMID 23170254, 29767258, 31406255
- BECN1 (beclin 1): ExTRI2; PMID 31799599
- BIK (BCL2 interacting killer): ExTRI2 (2 up, 0 down); PMID 31406255
- BRCA1 (BRCA1 DNA repair associated): ExTRI2 (2 up, 0 down); PMID 32537433, 31053471, 35693073, 35247877
- CARTPT (CART prepropeptide): ExTRI2; PMID 36835603
- CCL3 (C-C motif chemokine ligand 3): ExTRI2; PMID 32471889, 38091397
- CCND1 (cyclin D1): ExTRI2 (2 up, 0 down); PMID 31777260, 36249036, 37336360, 36358792
- CCND2 (cyclin D2): ExTRI2 (2 up, 0 down); PMID 27855694
- CCND3 (cyclin D3): ExTRI2; PMID 27440711
- CD27 (CD27 molecule): ExTRI2; PMID 32377818
- CD28 (CD28 molecule): ExTRI2; PMID 31757674
- CD4 (CD4 molecule): ExTRI2; PMID 34936703
- CD40LG (CD40 ligand): ExTRI2 (2 up, 0 down); PMID 35710644, 16916652
- CD6 (CD6 molecule): ExTRI2; PMID 32377818
- CD86 (CD86 molecule): ExTRI2; PMID 21674477, 33771483
- CDCA5 (cell division cycle associated 5): ExTRI2; PMID 32350394
- CDH2 (cadherin 2): ExTRI2 (3 up, 1 down); PMID 36754859, 32509166, 33163195, 33238770
- CDK4 (cyclin dependent kinase 4): ExTRI2; PMID 35814563, 36249036
- CDK6 (cyclin dependent kinase 6): ExTRI2; PMID 35814563, 27440711
- CDKN1A (cyclin dependent kinase inhibitor 1A): ExTRI2; PMID 37047395, 34439305
- CEACAM3 (CEA cell adhesion molecule 3): ExTRI2; PMID 29758930, 30898149
- CLCA1 (chloride channel accessory 1): ExTRI2; PMID 26378990
- CPT1A (carnitine palmitoyltransferase 1A): ExTRI2 (2 up, 0 down); PMID 37193972, 37822876
- CTNNB1 (catenin beta 1): ExTRI2 (5 up, 0 down); PMID 32632098, 36231010, 35197539, 35034965
- CTSO (cathepsin O): ExTRI2; PMID 36225568
- CXCL11 (C-X-C motif chemokine ligand 11): ExTRI2; PMID 29103968
- CXCR2 (C-X-C motif chemokine receptor 2): ExTRI2; PMID 34679256
- CXCR3 (C-X-C motif chemokine receptor 3): ExTRI2; PMID 36171008
- EGFR (epidermal growth factor receptor): ExTRI2; PMID 33337915, 32775300, 29440293, 38007784
- EPCAM (epithelial cell adhesion molecule): ExTRI2; PMID 37686163, 31423211
- ESR2 (estrogen receptor 2): ExTRI2; PMID 35344811
- FABP4 (fatty acid binding protein 4): ExTRI2; PMID 32075801
- FABP5 (fatty acid binding protein 5): ExTRI2; PMID 32075801
- FAS (Fas cell surface death receptor): ExTRI2; PMID 19081139
- FBP1 (fructose-bisphosphatase 1): ExTRI2; PMID 34059019
- FGF19 (fibroblast growth factor 19): ExTRI2; PMID 31179743
- FN1 (fibronectin 1): ExTRI2 (3 up, 0 down); PMID 35197539, 36388018
- FOXP3 (forkhead box P3): ExTRI2 (13 up, 2 down); PMID 18250412, 35860248, 20008522, 19724910, 29846432, 32849603, 32902402, 36051332 and 2 more
- G6PD (glucose-6-phosphate dehydrogenase): ExTRI2; PMID 37193972
- GSDMC (gasdermin C): ExTRI2 (4 up, 0 down); PMID 32929201, 37919059, 33033376
- GSDMD (gasdermin D): ExTRI2; PMID 37056920
- HGF (hepatocyte growth factor): ExTRI2; PMID 37245409
- HIF1A (hypoxia inducible factor 1 subunit alpha): ExTRI2 (3 up, 0 down); PMID 29435131, 33337915, 34014492, 28973671, 30144808
- HK2 (hexokinase 2): ExTRI2 (6 up, 1 down); PMID 31718692, 37193972, 34221914, 35348117, 32020232
- HMGA1 (high mobility group AT-hook 1): ExTRI2; PMID 37146833, 30776481
- HMGB1 (high mobility group box 1): ExTRI2; PMID 38091397
- HNRNPL (heterogeneous nuclear ribonucleoprotein L): ExTRI2; PMID 33418347
- IDO1 (indoleamine 2,3-dioxygenase 1): ExTRI2 (5 up, 4 down); PMID 38201582, 33579170, 36419183, 26700461, 34593617, 32194552, 38091397, 34108182 and 1 more
- IGF1R (insulin like growth factor 1 receptor): ExTRI2; PMID 35164673
- IKZF2 (IKAROS family zinc finger 2): ExTRI2; PMID 32817590
- IL10 (interleukin 10): ExTRI2 (38 up, 8 down); PMID 23778031, 32724815, 32377818, 29247952, 28830685, 21830424, 18005363, 16916652 and 36 more
- IL2RA (interleukin 2 receptor subunit alpha): ExTRI2 (3 up, 0 down); PMID 32906726, 38203304, 16916652, 21098714
- IL38 (interleukin 38): ExTRI2; PMID 28727766
- IL6 (interleukin 6): ExTRI2 (9 up, 8 down); PMID 30791745, 29967259, 30387832, 21540239, 37924094, 27782294, 38026994, 31785814 and 8 more
- IL7R (interleukin 7 receptor): ExTRI2; PMID 29602245
- IRF1 (interferon regulatory factor 1): ExTRI2; PMID 35836797
- ISG15 (ISG15 ubiquitin like modifier): ExTRI2; PMID 38091397
- ITGAE (integrin subunit alpha E): ExTRI2; PMID 29602245
- JAK2 (Janus kinase 2): ExTRI2; PMID 31506076
- KLF12 (KLF transcription factor 12): ExTRI2 (2 up, 0 down); PMID 37606530
- LCNL1 (lipocalin like 1): ExTRI2; PMID 34059019
- LDHA (lactate dehydrogenase A): ExTRI2; PMID 32020232
- MAP1LC3B (microtubule associated protein 1 light chain 3 beta): ExTRI2; PMID 34855092
- MAPK8 (mitogen-activated protein kinase 8): ExTRI2; PMID 27855694
- MERTK (MER proto-oncogene, tyrosine kinase): ExTRI2; PMID 37997621
- MET (MET proto-oncogene, receptor tyrosine kinase): ExTRI2 (2 up, 0 down); PMID 29262573, 35122106
- MKI67 (marker of proliferation Ki-67): ExTRI2; PMID 32754587, 37876597
- MMP1 (matrix metallopeptidase 1): ExTRI2 (2 up, 0 down); PMID 32068322, 36225568
- MMP2 (matrix metallopeptidase 2): ExTRI2 (2 up, 0 down); PMID 35814563, 28442920, 30425517
- MRC1 (mannose receptor C-type 1): ExTRI2 (2 up, 1 down); PMID 33771483, 34503167, 33193363
- MSH6 (mutS homolog 6): ExTRI2; PMID 32096485
- MUC1 (mucin 1, cell surface associated): ExTRI2; PMID 29204701
- NANOG (Nanog homeobox): ExTRI2 (7 up, 0 down); PMID 28614911, 30803931, 35090328, 36781232, 28798885, 30906504
- NBN (nibrin): ExTRI2; PMID 31053471, 32537433
- NRP1 (neuropilin 1): ExTRI2; PMID 32817590
- PDCD1 (programmed cell death 1): ExTRI2 (21 up, 13 down); PMID 31087180, 35086457, 31604033, 35279217, 21091911, 37778126, 22903385, 31614877 and 38 more
- PDK1 (pyruvate dehydrogenase kinase 1): ExTRI2; PMID 37522451
- PFKFB3 (6-phosphofructo-2-kinase/fructose-2,6-biphosphatase 3): ExTRI2; PMID 33462221
- PGK1 (phosphoglycerate kinase 1): ExTRI2; PMID 32020232
- PGP (phosphoglycolate phosphatase): ExTRI2 (4 up, 0 down); PMID 33581579
- PILRA (paired immunoglobin like type 2 receptor alpha): ExTRI2; PMID 35571056
- PKM (pyruvate kinase M1/2): ExTRI2; PMID 34221914, 31718692
- PLCG1 (phospholipase C gamma 1): ExTRI2; PMID 34038737
- POU5F1 (POU class 5 homeobox 1): ExTRI2 (4 up, 0 down); PMID 28614911, 30803931, 35090328, 28798885
- PRDM1 (PR/SET domain 1): ExTRI2; PMID 33511398
- PRKDC (protein kinase, DNA-activated, catalytic subunit): ExTRI2; PMID 38093288
- PROM1 (prominin 1): ExTRI2 (2 up, 0 down); PMID 35090328, 36781232
- PSTPIP1 (proline-serine-threonine phosphatase interacting protein 1): ExTRI2; PMID 35571056
- PTEN (phosphatase and tensin homolog): ExTRI2; PMID 32610572, 20008522
- PTPN11 (protein tyrosine phosphatase non-receptor type 11): ExTRI2 (2 up, 1 down); PMID 37984251, 37239931, 34490728
- PTPN6 (protein tyrosine phosphatase non-receptor type 6): ExTRI2 (2 up, 0 down); PMID 25916783, 36753045
- RAD50 (RAD50 double strand break repair protein): ExTRI2; PMID 32537433
- RAD51 (RAD51 recombinase): ExTRI2; PMID 36842523
- RASL11B (RAS like family 11 member B): ExTRI2; PMID 34059019
- RDX (radixin): ExTRI2; PMID 37371811
- RGS5 (regulator of G protein signaling 5): ExTRI2; PMID 31423211
- RHOA (ras homolog family member A): ExTRI2; PMID 37047395
- S100A9 (S100 calcium binding protein A9): ExTRI2; PMID 35367789
- SCHLAP1 (SWI/SNF complex antagonist associated with prostate cancer 1): ExTRI2; PMID 33904361
- SEMA7A (semaphorin 7A (JohnMiltonHagen blood group)): ExTRI2; PMID 9209226
- SLC12A3 (solute carrier family 12 member 3): ExTRI2; PMID 35430873
- SLC17A5 (solute carrier family 17 member 5): ExTRI2; PMID 24324295
- SLC2A1 (solute carrier family 2 member 1): ExTRI2; PMID 34221914, 31718692
- SLTM (SAFB like transcription modulator): ExTRI2 (6 up, 0 down); PMID 33583114, 32724815, 32399275, 32659961
- SNAI1 (snail family transcriptional repressor 1): ExTRI2 (3 up, 2 down); PMID 29706653, 37047395, 36781232, 36441378, 33238770, 34917071
- SOX2 (SRY-box transcription factor 2): ExTRI2; PMID 35090328, 36396111
- SREBF1 (sterol regulatory element binding transcription factor 1): ExTRI2 (4 up, 0 down); PMID 33163195, 26141060, 32509166
- STAT1 (signal transducer and activator of transcription 1): ExTRI2 (2 up, 0 down); PMID 34572789, 30400941, 24551119
- STAT3 (signal transducer and activator of transcription 3): ExTRI2 (4 up, 0 down); PMID 35440807, 37056920, 37338089, 30127274
- TFAP2A (transcription factor AP-2 alpha): ExTRI2; PMID 37083077
- TGFB1 (transforming growth factor beta 1): ExTRI2 (5 up, 3 down); PMID 35373505, 36388018, 25907244, 32068322, 29846432, 33667790, 27721577
- TLR2 (toll like receptor 2): ExTRI2; PMID 20814675, 34638266
- TNFAIP3 (TNF alpha induced protein 3): ExTRI2; PMID 38201582
- TPX2 (TPX2 microtubule nucleation factor): ExTRI2; PMID 36225568, 37240068
- VCAM1 (vascular cell adhesion molecule 1): ExTRI2 (2 up, 0 down); PMID 35449134
- WIPF1 (WAS/WASL interacting protein family member 1): ExTRI2 (2 up, 0 down); PMID 32632098
- YAP1 (Yes1 associated transcriptional regulator): ExTRI2 (6 up, 0 down); PMID 29435131, 29382670

Repressed targets (119):
- ABCB1 (ATP binding cassette subfamily B member 1): ExTRI2 (1 up, 1 down); PMID 31777260, 34225744
- ABCC5 (ATP binding cassette subfamily C member 5): ExTRI2; PMID 36396111
- ALB (albumin): ExTRI2; PMID 31620907
- AQP5 (aquaporin 5): ExTRI2; PMID 27966604
- ARG1 (arginase 1): ExTRI2 (1 up, 2 down); PMID 28830685, 31785814, 26700461
- BCL2 (BCL2 apoptosis regulator): ExTRI2 (1 up, 4 down); PMID 35850051, 33667957, 26328258, 33841635, 27440711
- BCL6 (BCL6 transcription repressor): ExTRI2 (1 up, 2 down); PMID 32197642, 23020783, 21061440
- CALCA (calcitonin related polypeptide alpha): ExTRI2; PMID 31640402
- CASP3 (caspase 3): ExTRI2 (1 up, 1 down); PMID 38203304, 12569162
- CCL11 (C-C motif chemokine ligand 11): ExTRI2; PMID 36831513
- CCL2 (C-C motif chemokine ligand 2): ExTRI2 (4 up, 3 down); PMID 20051242, 35135580, 27782294, 37784910, 33042623, 32484460
- CCL5 (C-C motif chemokine ligand 5): ExTRI2 (1 up, 3 down); PMID 35247877, 9625301, 37784910, 25944800
- CD163 (CD163 molecule): ExTRI2 (2 up, 2 down); PMID 36275930, 34108182, 36857852, 35738799
- CD24 (CD24 molecule): ExTRI2; PMID 26245467
- CD244 (CD244 molecule): ExTRI2; PMID 35812458
- CD247 (CD247 molecule): ExTRI2; PMID 37567322
- CD276 (CD276 molecule): ExTRI2; PMID 34799346, 35493085
- CD38 (CD38 molecule): ExTRI2 (1 up, 3 down); PMID 30181171, 30012853, 34226519, 36605619
- CD40 (CD40 molecule): ExTRI2 (0 up, 2 down); PMID 35619700, 36525476, 34108182
- CD44 (CD44 molecule (IN blood group)): ExTRI2 (1 up, 1 down); PMID 32277292, 36396111, 27932443
- CD47 (CD47 molecule): ExTRI2; PMID 36727256, 33731702
- CD69 (CD69 molecule): ExTRI2 (0 up, 3 down); PMID 31087180, 34519584, 32906726, 27932443, 21461580
- CD80 (CD80 molecule): ExTRI2 (2 up, 4 down); PMID 35493461, 19249120, 34503167, 30555473, 26773772, 25963805, 21674477, 31757674 and 2 more
- CDH1 (cadherin 1): ExTRI2 (3 up, 6 down); PMID 31899223, 33163195, 28627705, 32509166, 36388018, 32188703, 33238770
- CRIP1 (cysteine rich protein 1): ExTRI2; PMID 37541772
- CRYGC (crystallin gamma C): ExTRI2; PMID 37949473
- CSF2 (colony stimulating factor 2): ExTRI2; PMID 21540239
- CTLA4 (cytotoxic T-lymphocyte associated protein 4): ExTRI2 (2 up, 2 down); PMID 31614877, 30651716, 16916652, 25992292, 36172747
- CXCL10 (C-X-C motif chemokine ligand 10): ExTRI2 (0 up, 4 down); PMID 9625301, 27656680, 37784910, 33584713, 34158843
- CXCL12 (C-X-C motif chemokine ligand 12): ExTRI2; PMID 36857852
- CXCL8 (C-X-C motif chemokine ligand 8): ExTRI2 (1 up, 3 down); PMID 21540239, 36273671, 35619700, 32405063, 38091397
- CXCL9 (C-X-C motif chemokine ligand 9): ExTRI2 (0 up, 2 down); PMID 31721500, 36873191, 33584713
- CYLD (CYLD lysine 63 deubiquitinase): ExTRI2 (0 up, 2 down); PMID 34193942
- DGKA (diacylglycerol kinase alpha): ExTRI2; PMID 33837851
- FASLG (Fas ligand): ExTRI2 (2 up, 2 down); PMID 18941206, 30674531, 27932443
- FGFR4 (fibroblast growth factor receptor 4): ExTRI2 (0 up, 2 down); PMID 34036623
- FKBP5 (FKBP prolyl isomerase 5): ExTRI2; PMID 28434031
- FLT1 (fms related receptor tyrosine kinase 1): ExTRI2; PMID 24778130
- FOXM1 (forkhead box M1): ExTRI2 (1 up, 1 down); PMID 31177574
- FOXO3 (forkhead box O3): ExTRI2; PMID 30871066
- GPT (glutamic--pyruvic transaminase): ExTRI2 (1 up, 2 down); PMID 20460044, 21503939, 24324295
- GSK3B (glycogen synthase kinase 3 beta): ExTRI2; PMID 36441378, 35164673
- GZMB (granzyme B): ExTRI2 (3 up, 12 down); PMID 28289860, 34335618, 17971153, 30674531, 29217732, 29963238, 21148500, 29654146 and 8 more
- HAVCR2 (hepatitis A virus cellular receptor 2): ExTRI2 (0 up, 8 down); PMID 35812458, 34631560, 35493461, 31614877, 30042205, 31295151
- HMOX1 (heme oxygenase 1): ExTRI2; PMID 36189226, 36410599
- HOXD13 (homeobox D13): ExTRI2; PMID 37688463
- HPRT1 (hypoxanthine phosphoribosyltransferase 1): ExTRI2; PMID 28090751
- ICAM1 (intercellular adhesion molecule 1): ExTRI2; PMID 37147507
- IFI27 (interferon alpha inducible protein 27): ExTRI2; PMID 36249036
- IFIT2 (interferon induced protein with tetratricopeptide repeats 2): ExTRI2; PMID 35107757
- IFNB1 (interferon beta 1): ExTRI2; PMID 35693073
- IFNG (interferon gamma): ExTRI2 (14 up, 67 down); PMID 34251762, 35801698, 38201582, 19724910, 32248559, 15961727, 18593946, 9625301 and 69 more
- IL12B (interleukin 12B): ExTRI2 (0 up, 3 down); PMID 28830685, 17475895, 18924219
- IL13 (interleukin 13): ExTRI2 (1 up, 4 down); PMID 26378990, 21540239, 24661627, 24352453
- IL15 (interleukin 15): ExTRI2; PMID 9625301
- IL17A (interleukin 17A): ExTRI2 (5 up, 5 down); PMID 23778031, 23388330, 26824999, 23056446, 22726954, 30931336
- IL1A (interleukin 1 alpha): ExTRI2; PMID 21540239
- IL1B (interleukin 1 beta): ExTRI2 (1 up, 1 down); PMID 34980222, 32068322
- IL1R2 (interleukin 1 receptor type 2): ExTRI2; PMID 34679256
- IL2 (interleukin 2): ExTRI2 (1 up, 24 down); PMID 34251762, 18296654, 15885642, 33667790, 22200489, 32256803, 16916652, 32068322 and 15 more
- IL21 (interleukin 21): ExTRI2 (1 up, 6 down); PMID 30205088, 28650673, 30826436, 23237504, 21061440, 30931336
- IL21R (interleukin 21 receptor): ExTRI2; PMID 33068449
- IL22 (interleukin 22): ExTRI2 (1 up, 2 down); PMID 23056446, 24529703, 24065812
- IL33R (interleukin 33 receptor): ExTRI2; PMID 34679256
- IL4 (interleukin 4): ExTRI2 (1 up, 1 down); PMID 32319625, 20381020
- IL9 (interleukin 9): ExTRI2 (1 up, 1 down); PMID 31776089, 23778031
- IRF2BP2 (interferon regulatory factor 2 binding protein 2): ExTRI2; PMID 24551119
- IRS4 (insulin receptor substrate 4): ExTRI2; PMID 34293353
- ISYNA1 (inositol-3-phosphate synthase 1): ExTRI2; PMID 36753045
- KCNA3 (potassium voltage-gated channel subfamily A member 3): ExTRI2; PMID 34512366
- KCNN4 (potassium calcium-activated channel subfamily N member 4): ExTRI2 (0 up, 3 down); PMID 34512366
- KDR (kinase insert domain receptor): ExTRI2 (1 up, 1 down); PMID 21435468, 34179721
- LAG3 (lymphocyte activating 3): ExTRI2 (2 up, 5 down); PMID 32299814, 35493461, 34593617, 31614877, 29427592, 31295151, 36509464
- LCK (LCK proto-oncogene, Src family tyrosine kinase): ExTRI2; PMID 32377818
- LCN2 (lipocalin 2): ExTRI2 (0 up, 2 down); PMID 32763116
- LGMN (legumain): ExTRI2; PMID 30054205
- LGR5 (leucine rich repeat containing G protein-coupled receptor 5): ExTRI2 (1 up, 2 down); PMID 35034965, 33862415
- LRRK2 (leucine rich repeat kinase 2): ExTRI2; PMID 37515321
- MAPK1 (mitogen-activated protein kinase 1): ExTRI2 (2 up, 2 down); PMID 37239931, 32277292, 30603685, 20008522
- MCL1 (MCL1 apoptosis regulator, BCL2 family member): ExTRI2 (1 up, 2 down); PMID 33363153, 35850051, 27440711
- MIR145 (microRNA 145): ExTRI2; PMID 30871066
- MIR34A (microRNA 34a): ExTRI2; PMID 28915924, 33841635, 29946193, 32730593
- MLH1 (mutL homolog 1): ExTRI2; PMID 32096485
- MMP9 (matrix metallopeptidase 9): ExTRI2 (1 up, 3 down); PMID 24496394, 28442920, 36189226, 37336360, 33321467
- MTOR (mechanistic target of rapamycin kinase): ExTRI2 (2 up, 3 down); PMID 33626233, 36199547, 26321679, 30714229, 35860248
- MUC21 (mucin 21, cell surface associated): ExTRI2; PMID 37858248
- MYC (MYC proto-oncogene, bHLH transcription factor): ExTRI2 (2 up, 2 down); PMID 37047395, 33849634, 36369791, 33917617, 34251762, 35561311
- NFATC1 (nuclear factor of activated T cells 1): ExTRI2; PMID 37653265
- NLRP3 (NLR family pyrin domain containing 3): ExTRI2; PMID 33579380
- NOS2 (nitric oxide synthase 2): ExTRI2 (0 up, 2 down); PMID 21303364, 34679256
- NOX1 (NADPH oxidase 1): ExTRI2; PMID 34679256
- NT5E (5'-nucleotidase ecto): ExTRI2; PMID 30131376, 32643277
- ORAI1 (ORAI calcium release-activated calcium modulator 1): ExTRI2; PMID 36482876
- PDCD1LG2 (programmed cell death 1 ligand 2): ExTRI2 (3 up, 3 down); PMID 30357491, 36741391, 37598415, 24015822, 27069084, 29308311, 30815803
- PLA2G5 (phospholipase A2 group V): ExTRI2; PMID 31179743
- PMS2 (PMS1 homolog 2, mismatch repair system component): ExTRI2; PMID 32096485
- PRF1 (perforin 1): ExTRI2 (1 up, 1 down); PMID 30674531, 25944800
- PTPN1 (protein tyrosine phosphatase non-receptor type 1): ExTRI2; PMID 33583114
- PVR (PVR cell adhesion molecule): ExTRI2 (2 up, 2 down); PMID 34333450, 37565582, 32554931, 35262683, 32345648
- RRM2 (ribonucleotide reductase regulatory subunit M2): ExTRI2; PMID 38058821
- SELL (selectin L): ExTRI2 (1 up, 1 down); PMID 16916652, 25680834
- SFPQ (splicing factor proline and glutamine rich): ExTRI2; PMID 37960731
- SIRPA (signal regulatory protein alpha): ExTRI2 (1 up, 1 down); PMID 35493461, 38091397
- SNAI2 (snail family transcriptional repressor 2): ExTRI2; PMID 33238770
- SPDL1 (spindle apparatus coiled-coil protein 1): ExTRI2 (2 up, 2 down); PMID 36867228, 37688463, 29366663, 31156344
- SPP1 (secreted phosphoprotein 1): ExTRI2 (1 up, 1 down); PMID 36225568, 34326167
- TBK1 (TANK binding kinase 1): ExTRI2; PMID 35247877
- TBX21 (T-box transcription factor 21): ExTRI2 (0 up, 2 down); PMID 30851710, 29514845
- TGFBR1 (transforming growth factor beta receptor 1): ExTRI2; PMID 35139382
- THRAP3 (thyroid hormone receptor associated protein 3): ExTRI2; PMID 34923044
- TIGIT (T cell immunoreceptor with Ig and ITIM domains): ExTRI2 (1 up, 1 down); PMID 31387897, 36627334
- TLR8 (toll like receptor 8): ExTRI2; PMID 32377818
- TNF (tumor necrosis factor): ExTRI2 (6 up, 16 down); PMID 35801698, 30791745, 20051242, 29247952, 21540239, 28830685, 15374847, 31192153 and 15 more
- TP53 (tumor protein p53): ExTRI2; PMID 36831707, 31949927
- TRPV1 (transient receptor potential cation channel subfamily V member 1): ExTRI2 (0 up, 4 down); PMID 32960817
- VEGFA (vascular endothelial growth factor A): ExTRI2 (0 up, 2 down); PMID 24778130, 29767258, 28842748, 32871794
- VIM (vimentin): ExTRI2 (3 up, 2 down); PMID 36586643, 35814563, 32509166, 33238770, 36857852
- VTCN1 (V-set domain containing T cell activation inhibitor 1): ExTRI2 (1 up, 1 down); PMID 37642903, 31555486
- WEE1 (WEE1 G2 checkpoint kinase): ExTRI2; PMID 36249036

Targets with no sign in the literature, given a positive sign by the database's default rules (72):
- ABCG2 (ATP binding cassette subfamily G member 2 (JR blood group)): ExTRI2; PMID 36396111
- ACTA2 (actin alpha 2, smooth muscle): ExTRI2; PMID 34179721
- ALK (ALK receptor tyrosine kinase): ExTRI2; PMID 32588244
- ANAPC7 (anaphase promoting complex subunit 7): ExTRI2; PMID 36592213
- ARID1A (AT-rich interaction domain 1A): ExTRI2; PMID 37366273
- ATF3 (activating transcription factor 3): ExTRI2; PMID 33341672
- BARD1 (BRCA1 associated RING domain 1): ExTRI2; PMID 35247877
- BMI1 (BMI1 proto-oncogene, polycomb ring finger): ExTRI2; PMID 28614911
- BRAF (B-Raf proto-oncogene, serine/threonine kinase): ExTRI2; PMID 31949927
- BRCA2 (BRCA2 DNA repair associated): ExTRI2; PMID 31949927
- C1QA (complement C1q A chain): ExTRI2; PMID 32471889
- CCL3L1 (C-C motif chemokine ligand 3 like 1): ExTRI2; PMID 32471889
- CCR5 (C-C motif chemokine receptor 5): ExTRI2; PMID 31721500
- CD226 (CD226 molecule): ExTRI2; PMID 35263569
- CD46 (CD46 molecule): ExTRI2; PMID 32471889
- CD8A (CD8 subunit alpha): ExTRI2; PMID 32859740
- CDH5 (cadherin 5): ExTRI2; PMID 35449134
- CDKN2A (cyclin dependent kinase inhibitor 2A): ExTRI2; PMID 33828993
- CLEC1B (C-type lectin domain family 1 member B): ExTRI2; PMID 29525632
- CXCL14 (C-X-C motif chemokine ligand 14): ExTRI2; PMID 32471889
- CXCL16 (C-X-C motif chemokine ligand 16): ExTRI2; PMID 32471889
- CXCL3 (C-X-C motif chemokine ligand 3): ExTRI2; PMID 36369287
- DNMT1 (DNA methyltransferase 1): ExTRI2; PMID 28627705
- ELAVL1 (ELAV like RNA binding protein 1): ExTRI2; PMID 33718217
- EMILIN2 (elastin microfibril interfacer 2): ExTRI2; PMID 34299131
- ERAP2 (endoplasmic reticulum aminopeptidase 2): ExTRI2; PMID 30463956
- FAM78A (family with sequence similarity 78 member A): ExTRI2; PMID 33321467
- FCGR3A (Fc gamma receptor IIIa): ExTRI2; PMID 33646061
- FOS (Fos proto-oncogene, AP-1 transcription factor subunit): ExTRI2; PMID 37047395
- FOXA2 (forkhead box A2): ExTRI2; PMID 33341672
- FOXO1 (forkhead box O1): ExTRI2; PMID 31836325
- GABARAPL1 (GABA type A receptor associated protein like 1): ExTRI2; PMID 37240068
- GAS6 (growth arrest specific 6): ExTRI2; PMID 33139930
- GDF15 (growth differentiation factor 15): ExTRI2; PMID 36472770
- HAMP (hepcidin antimicrobial peptide): ExTRI2; PMID 36830729
- IDO2 (indoleamine 2,3-dioxygenase 2): ExTRI2; PMID 32194552
- IGF2BP1 (insulin like growth factor 2 mRNA binding protein 1): ExTRI2; PMID 37817028
- INHBA (inhibin subunit beta A): ExTRI2; PMID 33341672
- KLRC1 (killer cell lectin like receptor C1): ExTRI2; PMID 35523436
- LGALS9 (galectin 9): ExTRI2; PMID 33310773
- LIN28A (lin-28 RNA binding posttranscriptional regulator A): ExTRI2; PMID 30651289
- LRG1 (leucine rich alpha-2-glycoprotein 1): ExTRI2; PMID 32389505
- MAPRE2 (microtubule associated protein RP/EB family member 2): ExTRI2; PMID 33341672
- MGMT (O-6-methylguanine-DNA methyltransferase): ExTRI2; PMID 34278452
- MIR429 (microRNA 429): ExTRI2; PMID 32775300
- MUC16 (mucin 16, cell surface associated): ExTRI2; PMID 29758930
- NDC80 (NDC80 kinetochore complex component): ExTRI2; PMID 37240068
- NKX2-1 (NK2 homeobox 1): ExTRI2; PMID 36519019
- NOD2 (nucleotide binding oligomerization domain containing 2): ExTRI2; PMID 32471889
- PAFAH1B3 (platelet activating factor acetylhydrolase 1b catalytic subunit 3): ExTRI2; PMID 38063949
- PIK3R1 (phosphoinositide-3-kinase regulatory subunit 1): ExTRI2; PMID 37240068
- POLE2 (DNA polymerase epsilon 2, accessory subunit): ExTRI2; PMID 37240068
- PTGS2 (prostaglandin-endoperoxide synthase 2): ExTRI2; PMID 37047395, 37286115
- RELB (RELB proto-oncogene, NF-kB subunit): ExTRI2; PMID 37615218, 37924094
- RIPK1 (receptor interacting serine/threonine kinase 1): ExTRI2; PMID 33341672
- RNF43 (ring finger protein 43): ExTRI2; PMID 31949927
- RUFY4 (RUN and FYVE domain containing 4): ExTRI2; PMID 35135552
- SBK1 (SH3 domain binding kinase 1): ExTRI2; PMID 36045683
- SERPINA4 (serpin family A member 4): ExTRI2; PMID 33341672
- SGIP1 (SH3GL interacting endocytic adaptor 1): ExTRI2; PMID 33321467
- SMAD3 (SMAD family member 3): ExTRI2; PMID 32471889
- SMAD4 (SMAD family member 4): ExTRI2; PMID 35373505
- SORL1 (sortilin related receptor 1): ExTRI2; PMID 34976002
- STK11 (serine/threonine kinase 11): ExTRI2; PMID 32871843
- SYNPO2 (synaptopodin 2): ExTRI2; PMID 38038167
- TFRC (transferrin receptor): ExTRI2; PMID 32906726
- TGFB3 (transforming growth factor beta 3): ExTRI2; PMID 36003383
- TNFRSF11B (TNF receptor superfamily member 11b): ExTRI2; PMID 36189226
- TRBV20OR9-2 (T cell receptor beta variable 20/OR9-2 (non-functional)): ExTRI2; PMID 36069051
- TSIX (TSIX transcript, XIST antisense RNA): ExTRI2; PMID 31998636
- VEGFC (vascular endothelial growth factor C): ExTRI2; PMID 33341672
- XIST (X inactive specific transcript): ExTRI2; PMID 31998636

Regulator: CD274 (CD274 molecule)
